Candidate Homo sapiens genes, from OCR of the figure and alias matching: CDH1, TP53, FGFR2, TGFBR2, CDH2, CDH4, CDH3

Caption: Telling the story of a gastric cancer through sequencing and functional studies. (a) The primary gastric cancer clone carried CDH1 and TP53 mutations. After it had metastasized to the ovary, the primary gastric cancer acquired an amplification of the FGFR2 locus (black arrow). At this point, the primary tumor was removed by gastrectomy. Some three years later, the patient presented with abdominal masses. Sequencing of the metastatic tumor revealed loss of TGFBR2, but no amplification of FGFR2. Loss of TGFBR2 might have occurred after the clone had spread to the ovary (non-broken blue arrow) or alternatively might have occurred as the metastatic clone transited from the primary to the ovary (broken blue arrow). (b) A schematic representation of the functional validation of candidate oncogenic events. A human gastric cancer cell line harboring mutations in CDH1 and TP53, and an amplification of FGFR2, shows a significant reduction in survival in response to inhibition of the FGF pathway. Murine gastric organoids in which Tgfbr2 is suppressed by knockdown (kd) in the context of cdh1 and Tp53 loss undergo oncogenic transformation in vitro when grown subcutaneously (s.c.) in immunodeficient mice. The resultant tumor shows histology consistent with diffuse gastric cancer and undergoes metastatic spread to the lungs. Abbreviations: CDH1, cadherin-1; FGF, fibroblast growth factor; FGFR, fibroblast growth factor receptor; TGFBR2, TGF-beta receptor type-2; 3D, three-dimensional; TP53, cellular tumor antigen p53.
Paper: One patient, two lesions, two oncogenic drivers of gastric cancer. Clara Alsinet, et al. Genome Biol. 2014;15(8):444. PMC4281955, F1
Pathway figure: Telling the story of a gastric cancer through sequencing and functional studies
